Operon: tsr
Species: Escherichia coli K-12 MG1655
Database: RegulonDB 14.5
Location: 4591657-4593312, forward strand
Promoter sequences: the transcription start is the capital letter

Genes in order:
1. tsr (b4355): methyl-accepting chemotaxis protein Tsr

Transcription units:
- tsr, from promoter tsrp2 (sigma28), start -24 from tsr, sequence ctcggcgtaatctccgcgggatattcataaagtttttcctttccaggccgaaaatcttgcAtcggtccacaggaaagagaa. Unrated evidence, PMID 2644646.
- tsr, from promoter tsrp1 (sigma70), start -245 from tsr, sequence aattgaccgctatcctgtagtgatgttgccagagttacgcgcgcgtaaagtaaggtaaatAactgagtggttattttaggg; repressed by CpxR-phosphorylated. Weak evidence.
